Relations of Homo sapiens SNORA48 in Comparative Toxicogenomics Database, through Pathway Commons

SNORA48 is affected by bisphenol A [PMID 30903817]; cisplatin [PMID 27392435]; cyclosporin A [PMID 27989131]; doxorubicin [PMID 29803840]; rotenone [PMID 29955902]; versicolorin A [PMID 32106047]; xylitol [PMID 32275922].